aluminum oxide hydroxide
organism not stated, Comparative Toxicogenomics Database, MeSH C069471

Interactions in context:
- TNF protein binds to aluminum oxide hydroxide (PMID 23402729)
